sulforhodamine 101
organism not stated, Comparative Toxicogenomics Database, MeSH C050829

Sulforhodamine 101 results in decreased activity of protein:
- SLCO1C1 (PMID 38761188)

Interactions in context:
- sulforhodamine 101 inhibits the reaction [SLCO1C1 protein results in increased uptake of Thyroxine] (PMID 38761188)
